Curated chemical-gene interactions, Comparative Toxicogenomics Database
Organism: Homo sapiens

The compound results in decreased expression of protein:
- CASP2, TIA1 (PMID 9804146)

The compound results in decreased activity of protein:
- ABCB11 (PMID 20829430)

The compound results in increased expression of protein:
- BCL2 (PMID 9804146)

Effects on cell and tissue processes:
- the compound inhibits the reaction [Buthionine Sulfoximine results in increased apoptotic process], in Cell Line, Retinal Pigment Epithelium, Epithelial Cells (PMID 12671306)
- the compound results in decreased apoptotic process, in Cell Line, Retinal Pigment Epithelium, Epithelial Cells (PMID 12671306)

Compound: flupirtine (MeSH C034161)
